KMT5A (lysine methyltransferase 5A)
Homo sapiens, CollecTRI2

Regulator class: transcription cofactor
Content: signed links from curated resources and from text mining of abstracts (ExTRI2); counts in brackets are statements of an increase or a decrease

Activated targets (25):
- TWIST1 (twist family bHLH transcription factor 1): ExTRI2; PMID 21983900
- KDM1A (lysine demethylase 1A): ExTRI2; PMID 33127342
- SOX2 (SRY-box transcription factor 2): ExTRI2 (2 up, 0 down); PMID 33127342, 33130499
- BCL2 (BCL2 apoptosis regulator): ExTRI2; PMID 36149050
- MYC (MYC proto-oncogene, bHLH transcription factor): ExTRI2 (2 up, 0 down); PMID 29250163, 28731125
- ROR1 (ROR family WNT receptor 1): ExTRI2; PMID 34599596
- SYK (spleen associated tyrosine kinase): ExTRI2; PMID 38085922
- HIF1A (hypoxia inducible factor 1 subunit alpha): ExTRI2; PMID 36921492, 28089831
- LGR5 (leucine rich repeat containing G protein-coupled receptor 5): ExTRI2; PMID 33130499
- SCD (stearoyl-CoA desaturase): ExTRI2; PMID 29512765
- CTNNB1 (catenin beta 1): ExTRI2; PMID 36149050
- MMP3 (matrix metallopeptidase 3): ExTRI2; PMID 36149050
- NPEPPS (aminopeptidase puromycin sensitive): ExTRI2; PMID 24937452
- CCND1 (cyclin D1): ExTRI2 (2 up, 0 down); PMID 36149050, 28731125
- SREBF1 (sterol regulatory element binding transcription factor 1): ExTRI2; PMID 29512765
- PCNA (proliferating cell nuclear antigen): ExTRI2; PMID 22556262, 25032507, 27411844, 25554733
- IRF7 (interferon regulatory factor 7): ExTRI2; PMID 37503164
- ACACA (acetyl-CoA carboxylase alpha): ExTRI2; PMID 29512765
- CD44 (CD44 molecule (IN blood group)): ExTRI2; PMID 33130499
- PPARG (peroxisome proliferator activated receptor gamma): ExTRI2; PMID 19414603
- FASN (fatty acid synthase): ExTRI2; PMID 29512765
- EDA (ectodysplasin A): ExTRI2; PMID 32850975
- WNT5A (Wnt family member 5A): ExTRI2 (3 up, 2 down); PMID 35350980, 28440495, 34669117
- MMP7 (matrix metallopeptidase 7): ExTRI2; PMID 29250163
- FN1 (fibronectin 1): ExTRI2; PMID 32850975

Repressed targets (32):
- IRAK1 (interleukin 1 receptor associated kinase 1): ExTRI2 (0 up, 2 down); PMID 35085772
- SIRT4 (sirtuin 4): ExTRI2; PMID 30952833
- ELK1 (ETS transcription factor ELK1): ExTRI2; PMID 35351142
- DUSP10 (dual specificity phosphatase 10): ExTRI2 (0 up, 4 down); PMID 33232789
- SERPINE1 (serpin family E member 1): ExTRI2 (0 up, 2 down); PMID 38129484
- SMAD2 (SMAD family member 2): ExTRI2; PMID 23478445
- RRAD (RRAD, Ras related glycolysis inhibitor and calcium channel regulator): ExTRI2 (0 up, 3 down); PMID 36934248
- RELA (RELA proto-oncogene, NF-kB subunit): ExTRI2 (0 up, 2 down); PMID 35350980
- TNF (tumor necrosis factor): ExTRI2; PMID 33991018
- MARK4 (microtubule affinity regulating kinase 4): ExTRI2 (1 up, 5 down); PMID 32439949, 33662429
- BACH1 (BTB domain and CNC homolog 1): ExTRI2; PMID 35351142
- UHRF1 (ubiquitin like with PHD and ring finger domains 1): ExTRI2; PMID 31400111
- NOS2 (nitric oxide synthase 2): ExTRI2 (1 up, 1 down); PMID 32185234
- IL1B (interleukin 1 beta): ExTRI2; PMID 33991018
- PTEN (phosphatase and tensin homolog): ExTRI2; PMID 33028948
- KIT (KIT proto-oncogene, receptor tyrosine kinase): ExTRI2; PMID 25848090
- ENO1 (enolase 1): ExTRI2 (2 up, 1 down); PMID 34803485
- IL6 (interleukin 6): ExTRI2; PMID 33991018
- CDKN1A (cyclin dependent kinase inhibitor 1A): ExTRI2 (0 up, 5 down); PMID 38129484, 28514051, 37758718
- TP53 (tumor protein p53): ExTRI2 (0 up, 4 down); PMID 17707234, 23575530, 20870725, 25554733, 27411844, 22583696, 20932471, 28073004 and 1 more
- GATA2 (GATA binding protein 2): ExTRI2 (0 up, 3 down); PMID 25848090, 25855754
- PTGS2 (prostaglandin-endoperoxide synthase 2): ExTRI2; PMID 33991018
- KEAP1 (kelch like ECH associated protein 1): ExTRI2 (0 up, 3 down); PMID 32369110, 32273943
- VIM (vimentin): ExTRI2 (1 up, 1 down); PMID 26717907, 36149050
- CASP9 (caspase 9): ExTRI2; PMID 36149050
- EZH2 (enhancer of zeste 2 polycomb repressive complex 2 subunit): ExTRI2; PMID 26437366
- STRA8 (stimulated by retinoic acid 8): ExTRI2 (1 up, 1 down); PMID 32090428, 36572290
- CDH1 (cadherin 1): ExTRI2 (1 up, 2 down); PMID 21983900, 26717907, 31186699
- PTPN1 (protein tyrosine phosphatase non-receptor type 1): ExTRI2 (2 up, 1 down); PMID 33782381
- CDH2 (cadherin 2): ExTRI2; PMID 21983900, 26717907
- ELF3 (E74 like ETS transcription factor 3): ExTRI2; PMID 32185234
- PFN2 (profilin 2): ExTRI2 (3 up, 1 down); PMID 34238215

Targets with no sign in the literature, given a positive sign by the database's default rules (15):
- BSG (basigin (Ok blood group)): ExTRI2; PMID 33406400
- CDC20 (cell division cycle 20): ExTRI2; PMID 37509260
- COP1 (COP1 E3 ubiquitin ligase): ExTRI2; PMID 33168024
- DNMT1 (DNA methyltransferase 1): ExTRI2; PMID 31400111
- HES1 (hes family bHLH transcription factor 1): ExTRI2; PMID 32694555
- NFE2L2 (NFE2 like bZIP transcription factor 2): ExTRI2; PMID 32273943
- NT5E (5'-nucleotidase ecto): ExTRI2; PMID 33168024
- NUMB (NUMB endocytic adaptor protein): ExTRI2; PMID 26391684, 23706821
- NUP62 (nucleoporin 62): ExTRI2; PMID 33991018
- PIK3CB (phosphatidylinositol-4,5-bisphosphate 3-kinase catalytic subunit beta): ExTRI2; PMID 34745943
- PRDM2 (PR/SET domain 2): ExTRI2; PMID 24423864
- PRMT1 (protein arginine methyltransferase 1): ExTRI2; PMID 36822575
- SNAI1 (snail family transcriptional repressor 1): ExTRI2; PMID 35351142
- SNIP1 (Smad nuclear interacting protein 1): ExTRI2; PMID 35449131
- TTR (transthyretin): ExTRI2; PMID 30127976
